SHOX (Homo sapiens): relations recorded in Comparative Toxicogenomics Database

SHOX is affected by 2-palmitoylglycerol [PMID 37199045]; Resveratrol [PMID 23557933]; aflatoxin B1 [PMID 27153756]; bis(2-ethylhexyl) phthalate [PMID 31163220]; bisphenol A [PMID 31715268, 33476716]; cadmium atom [PMID 35301059]; carmustine [PMID 15980968]; deoxynivalenol [PMID 26763390]; vorinostat [PMID 27188386].